iCstrKCNa01FB23 (BioModels MODEL2304270005): Fatty acid elongation
Organism: Corynebacterium striatum
27 reactions and 6 genes.

1. Fatty-acid-CoA thioesterase (hexadecanoate), EC 3.1.2.22
   H2O + Palmitoyl-CoA (n-C16:0CoA) -> CoA + H+ + Hexadecanoate (n-C16:0)  (cytosol)
   Genes: WP_086890758
   Rhea 16645, 16646; KEGG R01274; MetaNetX MNXR1988

2. Acetyl-CoA C-acyltransferase (butanoyl-CoA) (r), EC 2.3.1.9
   Acetyl-CoA + Butanoyl-CoA <-> 3-Oxohexanoyl-CoA + CoA  (cytosol)
   Genes: WP_086890755
   Rhea 31111, 31112; KEGG R01177; MetaNetX MNXR343

3. 3-hydroxyacyl-CoA dehydrogenase (3-oxohexanoyl-CoA), EC 1.1.1.35
   3-Oxohexanoyl-CoA + H+ + NADH <-> (S)-3-Hydroxyhexanoyl-CoA + NAD+  (cytosol)
   Genes: WP_049146698 or WP_086891915
   Rhea 31143, 31144; KEGG R04748; MetaNetX MNXR2901

4. 3-hydroxyacyl-CoA dehydratase (3-hydroxyhexanoyl-CoA), EC 4.2.1.74
   (S)-3-Hydroxyhexanoyl-CoA <-> H2O + Trans-Hex-2-enoyl-CoA  (cytosol)
   Genes: WP_049146700 or WP_049146705
   Rhea 30547, 30548; KEGG R04749; MetaNetX MNXR1866

5. 3-ketoacyl-CoA thiolase, EC 2.3.1.9
   3-Oxohexanoyl-CoA + CoA -> Acetyl-CoA + Butanoyl-CoA  (cytosol)
   Genes: WP_086890755
   Rhea 31111, 31112; KEGG R01177; MetaNetX MNXR343

6. Acetyl-CoA C-acyltransferase (hexanoyl-CoA) (r), EC 2.3.1.9
   Acetyl-CoA + Hexanoyl-CoA (n-C6:0CoA) <-> 3-Oxooctanoyl-CoA + CoA  (cytosol)
   Genes: WP_086890755
   Rhea 31203, 31204; KEGG R04747; MetaNetX MNXR344

7. 3-hydroxyacyl-CoA dehydrogenase (3-oxooctanoyl-CoA), EC 1.1.1.35
   3-Oxooctanoyl-CoA + H+ + NADH <-> (S)-3-Hydroxyoctanoyl-CoA + NAD+  (cytosol)
   Genes: WP_049146698 or WP_086891915
   Rhea 31195, 31196; KEGG R04745; MetaNetX MNXR2902

8. 3-hydroxyacyl-CoA dehydratase (3-hydroxyoctanoyl-CoA), EC 4.2.1.74
   (S)-3-Hydroxyoctanoyl-CoA <-> H2O + Trans-Oct-2-enoyl-CoA  (cytosol)
   Genes: WP_049146700 or WP_049146705
   Rhea 31199, 31200; KEGG R04746; MetaNetX MNXR1867

9. 3-ketoacyl-CoA thiolase, EC 2.3.1.9
   3-Oxooctanoyl-CoA + CoA -> Acetyl-CoA + Hexanoyl-CoA (n-C6:0CoA)  (cytosol)
   Genes: WP_086890755
   Rhea 31203, 31204; KEGG R04747; MetaNetX MNXR344

10. Acetyl-CoA C-acyltransferase (octanoyl-CoA) (r), EC 2.3.1.9
   Acetyl-CoA + Octanoyl-CoA (n-C8:0CoA) <-> 3-Oxodecanoyl-CoA + CoA  (cytosol)
   Genes: WP_086890755
   Rhea 31087, 31088; KEGG R03778; MetaNetX MNXR345

11. 3-hydroxyacyl-CoA dehydrogenase (3-oxodecanoyl-CoA), EC 1.1.1.35
   3-Oxodecanoyl-CoA + H+ + NADH <-> (S)-3-Hydroxydecanoyl-CoA + NAD+  (cytosol)
   Genes: WP_049146698 or WP_086891915
   Rhea 31187, 31188; KEGG R04743; MetaNetX MNXR2903

12. 3-hydroxyacyl-CoA dehydratase (3-hydroxydecanoyl-CoA), EC 4.2.1.74
   (S)-3-Hydroxydecanoyl-CoA <-> Trans-Dec-2-enoyl-CoA + H2O  (cytosol)
   Genes: WP_049146700 or WP_049146705
   Rhea 31191, 31192; KEGG R04744; MetaNetX MNXR1868

13. 3-ketoacyl-CoA thiolase, EC 2.3.1.9
   3-Oxodecanoyl-CoA + CoA -> Acetyl-CoA + Octanoyl-CoA (n-C8:0CoA)  (cytosol)
   Genes: WP_086890755
   Rhea 31087, 31088; KEGG R03778; MetaNetX MNXR345

14. Acetyl-CoA C-acyltransferase (dodecanoyl-CoA) (r), EC 2.3.1.9
   Acetyl-CoA + Dodecanoyl-CoA (n-C12:0CoA) <-> 3-Oxotetradecanoyl-CoA + CoA  (cytosol)
   Genes: WP_086890755
   Rhea 31091, 31092; KEGG R03858; MetaNetX MNXR347

15. 3-hydroxyacyl-CoA dehydrogenase (3-oxotetradecanoyl-CoA), EC 1.1.1.35
   3-Oxotetradecanoyl-CoA + H+ + NADH <-> (S)-3-Hydroxytetradecanoyl-CoA + NAD+  (cytosol)
   Genes: WP_049146698 or WP_086891915
   Rhea 31167, 31168; KEGG R04739; MetaNetX MNXR2905

16. 3-hydroxyacyl-CoA dehydratase (3-hydroxytetradecanoyl-CoA), EC 4.2.1.74
   (S)-3-Hydroxytetradecanoyl-CoA <-> H2O + Trans-Tetradec-2-enoyl-CoA  (cytosol)
   Genes: WP_049146700 or WP_049146705
   Rhea 31171, 31172; KEGG R04740; MetaNetX MNXR1870

17. 3-hydroxyacyl-CoA dehydrogenase (3-oxotetradecanoyl-CoA), EC 1.1.1.35
   (S)-3-Hydroxytetradecanoyl-CoA + NAD+ -> 3-Oxotetradecanoyl-CoA + H+ + NADH  (cytosol)
   Rhea 31167, 31168; KEGG R04739; MetaNetX MNXR2905

18. 3-ketoacyl-CoA thiolase, EC 2.3.1.9
   3-Oxotetradecanoyl-CoA + CoA -> Acetyl-CoA + Dodecanoyl-CoA (n-C12:0CoA)  (cytosol)
   Genes: WP_086890755
   Rhea 31091, 31092; KEGG R03858; MetaNetX MNXR347

19. Acetyl-CoA C-acyltransferase (tetradecanoyl-CoA) (r), EC 2.3.1.9
   Acetyl-CoA + Tetradecanoyl-CoA (n-C14:0CoA) <-> 3-Oxohexadecanoyl-CoA + CoA  (cytosol)
   Genes: WP_086890755
   Rhea 18161, 18162; KEGG R03991; MetaNetX MNXR348

20. 3-hydroxyacyl-CoA dehydrogenase (3-oxohexadecanoyl-CoA), EC 1.1.1.35
   3-Oxohexadecanoyl-CoA + H+ + NADH <-> (S)-3-Hydroxyhexadecanoyl-CoA + NAD+  (cytosol)
   Genes: WP_049146698 or WP_086891915
   Rhea 31159, 31160; KEGG R04737; MetaNetX MNXR2906

21. 3-hydroxyacyl-CoA dehydratase (3-hydroxyhexadecanoyl-CoA), EC 4.2.1.74
   (S)-3-Hydroxyhexadecanoyl-CoA <-> H2O + Trans-Hexadec-2-enoyl-CoA  (cytosol)
   Genes: WP_049146700 or WP_049146705
   Rhea 31163, 31164; KEGG R04738; MetaNetX MNXR1871

22. 3-ketoacyl-CoA thiolase, EC 2.3.1.9
   3-Oxohexadecanoyl-CoA + CoA -> Acetyl-CoA + Tetradecanoyl-CoA (n-C14:0CoA)  (cytosol)
   Genes: WP_086890755
   Rhea 18161, 18162; KEGG R03991; MetaNetX MNXR348

23. Acetyl-CoA C-acyltransferase (decanoyl-CoA) (r), EC 2.3.1.9
   3-Oxododecanoyl-CoA + CoA -> Acetyl-CoA + Decanoyl-CoA (n-C10:0CoA)  (cytosol)
   Genes: WP_086890755
   Rhea 31183, 31184; KEGG R04742; MetaNetX MNXR346

24. 3-hydroxyacyl-CoA dehydratase (3-hydroxydodecanoyl-CoA), EC 4.2.1.74
   (S)-3-Hydroxydodecanoyl-CoA <-> Trans-Dodec-2-enoyl-CoA + H2O  (cytosol)
   Genes: WP_049146700 or WP_049146705
   Rhea 31075, 31076; KEGG R04170; MetaNetX MNXR1869

25. 3-hydroxyacyl-CoA dehydrogenase (3-oxododecanoyl-CoA), EC 1.1.1.35
   3-Oxododecanoyl-CoA + H+ + NADH <-> (S)-3-Hydroxydodecanoyl-CoA + NAD+  (cytosol)
   Genes: WP_049146698 or WP_086891915
   Rhea 31179, 31180; KEGG R04741; MetaNetX MNXR2904

26. 3-hydroxyacyl-CoA dehydrogenase (3-oxododecanoyl-CoA), EC 1.1.1.35
   (S)-3-Hydroxydodecanoyl-CoA + NAD+ -> 3-Oxododecanoyl-CoA + H+ + NADH  (cytosol)
   Rhea 31179, 31180; KEGG R04741; MetaNetX MNXR2904

27. 3-ketoacyl-CoA thiolase, EC 2.3.1.9
   3-Oxododecanoyl-CoA + CoA -> Acetyl-CoA + Decanoyl-CoA (n-C10:0CoA)  (cytosol)
   Genes: WP_086890755
   Rhea 31183, 31184; KEGG R04742; MetaNetX MNXR346